Candidate Homo sapiens genes, from OCR of the figure and alias matching: TARBP2, GSK3B, CTNNB1

Caption: Schematic representation of the let-7f-5p/TARBP2 regulatory feedback loop in OS cells, which is induced by hypoxia and reduces the expression of let-7f-5p and TARBP2 in OS cells. A hypoxia-induced let-7f-5p/TARBP2 feedback loop regulates OS cell proliferation and invasion by inhibiting the Wnt signaling pathway.
Paper: Hypoxia-induced let-7f-5p/TARBP2 feedback loop regulates osteosarcoma cell proliferation and invasion by inhibiting the Wnt signaling pathway. Guangnan Chen, et al. Aging (Albany NY). 2020 Apr 30;12(8):6891-6903. PMC7202494, F7
Pathway figure: Let-7f-5p/TARBP2 regulatory feedback loop in OS cells, which is induced by hypoxia and reduces the expression of let-7f-5p and TARBP2 in OS cells
